MNXR121432: reaction in the MetaNetX namespace

Reaction: (1S,15R,16S)-4-methoxy-9-azatetracyclo[7.6.1.02,7.012,16]hexadeca-2,4,6,12-tetraene-5,15-diol (MNXM163942) + Acceptor (MNXM8975) = Noroxopluviine (MNXM165027) + a reduced two electron carrier (MNXM36)
Not balanced or not checked.
Compounds:
- (1S,15R,16S)-4-methoxy-9-azatetracyclo[7.6.1.02,7.012,16]hexadeca-2,4,6,12-tetraene-5,15-diol (MNXM163942; metacycM:CPD-19464), C16H19NO3, charge 0, SMILES COC1=C(O)C=C2CN3CCC4=CC[C@@H](O)[C@@H](C2=C1)[C@@H]43
- Acceptor (MNXM8975; keggC:C00028)
- Noroxopluviine (MNXM165027; chebi:182019), C16H17NO3, charge 0, SMILES COC1=CC2=C(C=C1O)CN1CCC3=CCC(=O)[C@@H]2[C@@H]31
- a reduced two electron carrier (MNXM36; metacycM:Donor-H2), H4*, charge 0, SMILES [H][*]([H])([H])[H]

The same reaction in each source database:
- MetaCyc RXN-18135: noroxopluviine + a reduced two electron carrier => (1S,15R,16S)-4-methoxy-9-azatetracyclo[7.6.1.02,7.012,16]hexadeca-2,4,6,12-tetraene-5,15-diol + an oxidized electron carrier
- ModelSEED rxn47293: Donor-H2 + noroxopluviine = Acceptor + (1S,15R,16S)-4-methoxy-9-azatetracyclo[7.6.1.02,7.012,16]hexadeca-2,4,6,12-tetraene-5,15-diol
